TRPM4 and TRPM5 mediate Na+ influx upon stimulation
with bitter compounds and carbachol (acetylcholine) in parietal cells
from the cell line HGT-1 as major signaling pathway
Sodium-Permeable Ion Channels TRPM4 and TRPM5 are
Functional in Human Gastric Parietal Cells in Culture and Modulate
the Cellular Response to Bitter-Tasting Food Constituents. Phil Richter, et al. J Agric Food Chem. 2024 Mar 06;72(9). PMC10921469, F9

TRPM4 and TRPM5 mediate Na+ influx upon stimulation with bitter compounds and carbachol (acetylcholine) in parietal cells from the cell line HGT-1 as major signaling pathway. AC: adenylylcyclase; ADP: adenosinediphosphate; ATP: adenosintriphosphate; cAMP: cyclic adenosinmonophosphate; IP3: inositol-1,4,5-trisphosphate; PIP2: phosphatidylinositol-4,5-bisphosphate; PKA: protein kinase A; H2: histamine-H2-receptor; M3: muscarinic acetylcholine receptor; TAS2R: family 2 of taste receptors; TRPM4: transient receptor potential M4; TRPM5: transient receptor potential M5; H+/K+ ATPase: hydrogen potassium ATPase; Gα: G protein subunit alpha; Gs: G protein subunit s; β, γ: G protein beta-gamma complex

Candidate Homo sapiens genes, from OCR of the figure and alias matching: C2, TRPM4, TRPM5
